PtmO6, α-Ketoglutarate-Dependent Dioxygenase (MITE MITE0000387; uniprot D8L2V2, genpept ACO31282.1)

PtmO3 and PtmO6 are both C7 β-hydroxylases

Reaction 1: oxidation. stereoselective C7 α-hydroxylation in platensimycin biosynthesis
  C[C@@]12CCC[C@@](C)(C(=O)O)C1CC[C@]13CC4C[C@H](O[C@@]4(C)C1)C32 => C[C@@]12CCC[C@@](C)(C(=O)O)C1C[C@H](O)[C@]13CC4C[C@H](O[C@@]4(C)C1)C23 [intermediate]
  reaction SMARTS: [#6:1]\[#6@:2]12-[#6:23]3-[#6@@:14]4(-[#6:22]-[#6@@:20]5(\[#6:21])-[#6:16](-[#6:17]\[#6@@:18]-3-[#8:19]-5)-[#6:15]-4)/[#6:13]-[#6:12]-[#6:11]-1-[#6@@:6](-[#6:8](-[#8:10])=[#8:9])(/[#6:7])-[#6:5]-[#6:4]-[#6:3]-2>>[#6:1]\[#6@:2]12-[#6:23]3-[#6@@:14]4(\[#6:22]-[#6@@:20]5(\[#6:21])-[#6:16](-[#6:17]\[#6@@:18]-3-[#8:19]-5)-[#6:15]-4)-[#6@@:13](/[#8])-[#6:12]-[#6:11]-1-[#6@@:6](-[#6:8](-[#8:10])=[#8:9])(/[#6:7])-[#6:5]-[#6:4]-[#6:3]-2
  evidence: In vitro assay, Knock-out studies; doi:10.1021/jacs.8b13452
Reaction 2: oxidation. stereoselective C7 α-hydroxylation in platencin biosynthesis
  C=C1C[C@]23CC[C@H]1C[C@H]2[C@]1(C)CCC[C@@](C)(C(=O)O)[C@H]1CC3 => C=C1C[C@]23CC[C@H]1C[C@H]2[C@]1(C)CCC[C@@](C)(C(=O)O)[C@H]1C[C@@H]3O [intermediate]
  reaction SMARTS: [#6:1]1-[#6:2]-[#6@@:3](-[#6:20])(\[#6:19](-[#8:22])=[#8:21])-[#6@:4]2\[#6:7]-[#6:10]-[#6@:9]34\[#6:17]-[#6:16]\[#6@:14](-[#6:12](=[#6:15])-[#6:11]-3)-[#6:13]\[#6@:8]-4-[#6@:5]-2(\[#6:18])-[#6:6]-1>>[#6:1]1-[#6:2]-[#6@@:3](-[#6:20])(\[#6:19](-[#8:22])=[#8:21])-[#6@:4]2\[#6:7]-[#6@:10](/[#8])-[#6@:9]34\[#6:17]-[#6:16]\[#6@:14](-[#6:12](=[#6:15])-[#6:11]-3)-[#6:13]\[#6@:8]-4-[#6@:5]-2(\[#6:18])-[#6:6]-1
  evidence: In vitro assay, Knock-out studies; doi:10.1021/jacs.8b13452

References: doi:10.1021/jacs.8b13452